Pathway: LPS lipid A biosynthesis
Organism: Neisseria gonorrhoeae

Class: Bacterial outer membrane biogenesis

Member: Bifunctional protein GlmU, gene glmU, UniProt Q50986, EC 2.7.7.23, 2.3.1.157
  alpha-D-glucosamine 1-phosphate + acetyl-CoA = N-acetyl-alpha-D-glucosamine 1-phosphate + CoA + H(+) [RHEA:13725]
  N-acetyl-alpha-D-glucosamine 1-phosphate + UTP + H(+) = UDP-N-acetyl-alpha-D-glucosamine + diphosphate [RHEA:13509]
  Cofactors: Mg(2+)
  Location: Cytoplasm
  Evidence for the pathway: by sequence model
